Reaction: di-trans,octa-cis-undecaprenyl diphosphate [side 1] + Lipopolysaccharide-O5 (Salmonella) [side 2] = lipopolysaccharide core in salmonella [side 2] + o-antigen Salmonella typhimurium [side 2]
Not balanced or not checked. Transport between compartments.
Compounds:
- di-trans,octa-cis-undecaprenyl diphosphate (MNXM1364683; chebi:58405), C55H89O7P2, charge -3, SMILES CC(C)=CCC/C(C)=C/CC/C(C)=C/CC/C(C)=C\CC/C(C)=C\CC/C(C)=C\CC/C(C)=C\CC/C(C)=C\CC/C(C)=C\CC/C(C)=C\CC/C(C)=C\COP(=O)([O-])OP(=O)([O-])[O-]
- Lipopolysaccharide-O5 (Salmonella) (MNXM527978; seedM:cpd29715)
- lipopolysaccharide core in salmonella (MNXM527976; seedM:cpd29716)
- o-antigen Salmonella typhimurium (MNXM588342; seedM:cpd29717)

The same reaction in each source database:
- ModelSEED: lipopolysaccharide core in salmonella [inside] + o-antigen Salmonella typhimurium [inside] = H+ [inside] + Bactoprenyl diphosphate [outside] + Lipopolysaccharide-O5 (Salmonella) [inside]

Names: LPS O-antigen Attachment (O5); LPSO5Se

Source identifiers: ModelSEED rxn30491
MetaNetX MNXR179235
